Left side:
- (2E,4Z,7Z)-decatrienoyl-CoA [(2E,4Z,7Z)-decatrienoyl-CoA(4−)]: CHEBI:233851; formula C31H44N7O17P3S, charge -4; SMILES CC/C=C\C/C=C\C=C\C(=O)SCCNC(=O)CCNC(=O)[C@H](O)C(C)(C)COP(=O)([O-])OP(=O)([O-])OC[C@H]1O[C@@H](n2cnc3c(N)ncnc32)[C@H](O)[C@@H]1OP(=O)([O-])[O-]
- NADPH [NADPH(4−)]: CHEBI:57783; formula C21H26N7O17P3, charge -4; SMILES NC(=O)C1=CN([C@@H]2O[C@H](COP(=O)([O-])OP(=O)([O-])OC[C@H]3O[C@@H](n4cnc5c(N)ncnc54)[C@H](OP(=O)([O-])[O-])[C@@H]3O)[C@@H](O)[C@H]2O)C=CC1
- H(+) [hydron]: CHEBI:15378; formula H, charge 1; SMILES [H+]
Right side:
- (3E,7Z)-decadienoyl-CoA [(3E,7Z)-decadienoyl-CoA(4−)]: CHEBI:233852; formula C31H46N7O17P3S, charge -4; SMILES CC/C=C\CC/C=C/CC(=O)SCCNC(=O)CCNC(=O)[C@H](O)C(C)(C)COP(=O)([O-])OP(=O)([O-])OC[C@H]1O[C@@H](n2cnc3c(N)ncnc32)[C@H](O)[C@@H]1OP(=O)([O-])[O-]
- NADP(+) [NADP(3−)]: CHEBI:58349; formula C21H25N7O17P3, charge -3; SMILES NC(=O)c1ccc[n+]([C@@H]2O[C@H](COP(=O)([O-])OP(=O)([O-])OC[C@H]3O[C@@H](n4cnc5c(N)ncnc54)[C@H](OP(=O)([O-])[O-])[C@@H]3O)[C@@H](O)[C@H]2O)c1
Reaction SMILES (left to right): CC/C=C\C/C=C\C=C\C(=O)SCCNC(=O)CCNC(=O)[C@H](O)C(C)(C)COP(=O)([O-])OP(=O)([O-])OC[C@H]1O[C@@H](N2C=NC3=C2N=CN=C3N)[C@H](O)[C@@H]1OP(=O)([O-])[O-].NC(=O)C1=CN([C@@H]2O[C@H](COP(=O)([O-])OP(=O)([O-])OC[C@H]3O[C@@H](N4C=NC5=C4N=CN=C5N)[C@H](OP(=O)([O-])[O-])[C@@H]3O)[C@@H](O)[C@H]2O)C=CC1.[H+]>>CC/C=C\CC/C=C/CC(=O)SCCNC(=O)CCNC(=O)[C@H](O)C(C)(C)COP(=O)([O-])OP(=O)([O-])OC[C@H]1O[C@@H](N2C=NC3=C2N=CN=C3N)[C@H](O)[C@@H]1OP(=O)([O-])[O-].NC(=O)C1=CC=C[N+]([C@@H]2O[C@H](COP(=O)([O-])OP(=O)([O-])OC[C@H]3O[C@@H](N4C=NC5=C4N=CN=C5N)[C@H](OP(=O)([O-])[O-])[C@@H]3O)[C@@H](O)[C@H]2O)=C1
Status: preliminary, chemically balanced.

Enzymes curated in Swiss-Prot (3 proteins, 3 organisms):
- Homo sapiens (Human): DECR1, 2,4-dienoyl-CoA reductase [(3E)-enoyl-CoA-producing], mitochondrial (Q16698; physiological direction left-to-right; curator inference; PMID:15531764, PMID:26474213)
- Mus musculus (Mouse): Decr1, 2,4-dienoyl-CoA reductase [(3E)-enoyl-CoA-producing], mitochondrial (Q9CQ62; physiological direction left-to-right; by similarity)
- Rattus norvegicus (Rat): Decr1, 2,4-dienoyl-CoA reductase [(3E)-enoyl-CoA-producing], mitochondrial (Q64591; physiological direction left-to-right; by similarity)

Literature: PMID:10760462, PMID:26474213

These participants make up RHEA:84579: (2E,4Z,7Z)-decatrienoyl-CoA + NADPH + H(+) = (3E,7Z)-decadienoyl-CoA + NADP(+)
Comment: Inferred from experimental evidence in parent RHEA:61892.
Specific form of: a (2E,4Z)-dienoyl-CoA + NADPH + H(+) = a 4,5-saturated-(3E)-enoyl-CoA + NADP(+) (RHEA:61892)
